MNXR109805: deacetylipecoside dopamine-lyase

Reaction: dopamine (MNXM205) + secologanin (MNXM823) = deacetylipecoside (MNXM3968) + H2O (WATER)
Mass and charge balanced.
EC numbers: 3.5.99.16 (deacetylipecoside synthase); 4.3.3.4 (Transferred entry: 3.5.99.16)

The same reaction in each source database:
- KEGG R05749 (deacetylipecoside dopamine-lyase): Dopamine + Secologanin <=> Deacetylipecoside + H2O
- MetaCyc 4.3.3.4-RXN: dopamine + secologanin => H2O + deacetylipecoside
- Rhea 12296: deacetylipecoside + H2O = secologanin + dopamine
- ModelSEED rxn04006 (deacetylipecoside dopamine-lyase; R05749; deacetylipecoside dopamine-lyase (secologanin-forming); deacetylipecoside synthase): Secologanin + Dopamine = H2O + Deacetylipecoside
